EC 6.4.1.7: 2-oxoglutarate carboxylase

Reaction catalysed:
- hydrogencarbonate + 2-oxoglutarate + ATP = (S)-oxalosuccinate + ADP + phosphate + H(+)
Other names: carboxylating factor for ICDH; CFI; OGC; oxalosuccinate synthetase
Comments:
- It was originally thought that this enzyme was a promoting factor for the carboxylation of 2-oxoglutarate by EC 1.1.1.41, but this has since been disproved.
- The product of the reaction is unstable and is quickly converted into isocitrate by the action of EC 1.1.1.41.
Class: Ligases (EC 6.-.-.-) > Forming carbon-carbon bonds (EC 6.4.-.-) > Forming carbon-carbon bonds (EC 6.4.1.-)
Rhea reactions: hydrogencarbonate + 2-oxoglutarate + ATP = (S)-oxalosuccinate + ADP + phosphate + H(+) (RHEA:20425)
Cofactors recorded on its proteins: Mg(2+) (2), Mn(2+) (2), Co(2+) (2)

Swiss-Prot proteins (2 in 1 organisms):
- Hydrogenobacter thermophilus (strain DSM 6534 / IAM 12695 / TK-6): cfiA (D3DJ41), cfiB (D3DJ42)
